CCL26 (Homo sapiens): relations recorded in Comparative Toxicogenomics Database
Pathway Commons computed the links between genes from records about chemicals. Many just mean that two genes share a chemical or a treatment in the cited papers.

CCL26 has its expression controlled by IL13; IL4; NOG [PMID 27188386]; TNF.
CCL26 has its state changed by AKR1C3 [PMID 21910479, 33491125]; AKR7A2 [PMID 21910479, 33491125]; ALB [PMID 11961005, 33491125]; ALOX5 [PMID 10698703, 33491125]; AOC3 [PMID 16081681, 33491125]; APP [PMID 12192006, 24276282, 33491125]; AQP7 [PMID 11972053, 32406909]; AQP9 [PMID 11972053, 19341753, 32406909]; AS3MT [PMID 28537708, 32406909]; ATP7A [PMID 29058724, 33491125]; CAT [PMID 7491977, 9825118, 11297530, 11641398, 18930813, 19231354 and 7 more]; CSF2 [PMID 33491125, 37871686]; CTSL [PMID 23968587, 32406909]; CYP1A1 [PMID 25061110, 33491125]; CYP1A2 [PMID 25061110, 33491125]; CYP2C9 [PMID 25061110, 33491125]; CYP2D6 [PMID 25061110, 33491125]; CYP2E1 [PMID 25061110, 33491125]; CYP3A4 [PMID 25061110, 33491125]; CYP4A11 [PMID 25061110, 33491125]; DCXR [PMID 28595002, 33491125]; GPX1 [PMID 8824885, 33491125]; GSTO1 [PMID 16930657, 32406909]; HTN3 [PMID 18975018, 33491125]; IAPP [PMID 23793354, 33491125].
CCL26 has its state changed by IFNG [PMID 24518246, 33491125]; IGF1 [PMID 22843358, 33491125]; IL13 [PMID 24518246, 33491125]; IL1B [PMID 10802230, 33491125]; INS [PMID 22031853, 33491125]; NQO1 [PMID 9343371, 15044633, 33491125]; PNP [PMID 12928150, 19248796, 32406909]; POR [PMID 20561902, 21215309, 25061110, 27558805, 29058724, 33491125]; PRDX1 [PMID 33491125]; PRKCD [PMID 25523949, 33491125]; PRNP [PMID 17112476, 33491125]; SIRT6 [PMID 33491125, 36356655]; SLC45A4 [PMID 29058724, 33491125]; SLCO1B1 [PMID 16479312, 32406909]; SNCA [PMID 33491125]; SOD1 [PMID 8824885, 33491125]; SOD2 [PMID 10464329, 11297530, 12538496, 16162655, 16910777, 18930813 and 5 more]; TNF [PMID 7534305, 9374527, 10802230, 12723939, 19608869, 20978231 and 1 more]; VEGFA [PMID 31162603, 33491125].
CCL26 is affected by 1-nitropyrene [PMID 19428942]; Arsenic [PMID 28793237]; Copper [PMID 20971185, 24690739]; Lactic Acid [PMID 30851411]; Resveratrol [PMID 23557933, 25888808]; S-(1,2-dichlorovinyl)-L-cysteine [PMID 35811015]; SB 203580 [PMID 37788752]; SB-202190 [PMID 16045735]; U-73122 [PMID 37788752]; Zinc deficiency [PMID 18593933]; aldehyde [PMID 25014914]; arsenite(3-) [PMID 32406909]; atrazine [PMID 22378314]; belinostat [PMID 26272509, 27188386]; benzo[a]pyrene [PMID 27901495]; bis(2-chloroethyl) sulfide [PMID 33491125]; butanal [PMID 26079696]; cadmium atom [PMID 20105457, 22562489]; cannabidiol [PMID 31250491]; cannabinoid [PMID 31250491]; carbamazepine [PMID 25979313]; ceric oxide [PMID 29792201]; chloropicrin [PMID 26352163, 28476498]; cisplatin [PMID 27392435]; copper(II) sulfate [PMID 19549813].
CCL26 is affected by crotonaldehyde [PMID 20471460]; dexamethasone [PMID 16045735]; diethylstilbestrol [PMID 36621641]; dimethylarsinic acid [PMID 28793237]; dioxygen [PMID 24236059]; disulfiram [PMID 24690739]; dorsomorphin [PMID 27188386]; emodin [PMID 37788752]; entinostat [PMID 26272509, 27188386]; fragrance [PMID 24768652]; hydrogen peroxide [PMID 33491125]; leflunomide [PMID 16045735]; lipopolysaccharide [PMID 19428942, 35811015]; methylisothiazolinone [PMID 31629900]; nickel atom [PMID 24768652, 25583101]; panobinostat [PMID 26272509, 27188386]; pentanal [PMID 26079696]; propanal [PMID 26079696]; rotenone [PMID 29955902]; sodium arsenite [PMID 29301061, 34032870]; temozolomide [PMID 31758290]; trichostatin A [PMID 24935251]; valproic acid [PMID 23527032, 24383497, 24935251]; zinc dichloride [PMID 19428942].
CCL26 is in a complex with CCR3; G3BP1.